Urea cycle in Arabidopsis thaliana (Mouse-ear cress)

Class: Nitrogen metabolism

Sub-pathway: L-ornithine and urea from L-arginine
Step 1 of 1: Arginase 1, mitochondrial, gene ARGAH1 (At4g08900), UniProt P46637, EC 3.5.3.1, 3.5.3.11
  L-arginine + H2O = urea + L-ornithine [RHEA:20569] PMID:32754173
  agmatine + H2O = urea + putrescine [RHEA:13929] PMID:28716421
  Cofactors: Mn(2+)
  Location: Mitochondrion
  Evidence for the pathway: curator inference (PMID:32754173)
Step 1 of 1: Arginase 2, chloroplastic/mitochondrial, gene ARGAH2 (At4g08870), UniProt Q9ZPF5, EC 3.5.3.1, 3.5.3.11
  L-arginine + H2O = urea + L-ornithine [RHEA:20569] PMID:35752016
  agmatine + H2O = urea + putrescine [RHEA:13929] PMID:28716421
  Cofactors: Mn(2+)
  Regulation: Activated by dioleoyl phosphatidic acid and 1,2-distearoyl-sn-glycero-3-phosphate (PubMed:35752016). Phosphatidylcholine and phosphatidylserine have no effect on activity (PubMed:35752016).
  Location: Mitochondrion. Plastid, chloroplast
  Function: Hydrolyzes L-arginine to urea and L-ornithine; the former is involved in recycling of nitrogen into ammonium and the latter feeds back into the urea cycle or serves as a precursor for polyamine and proline synthesis (PubMed:35752016). Also acts as an agmatinase, converting agmatine to putrescine (PubMed:28716421). Binds phosphatidic acid (PubMed:35752016).
  Evidence for the pathway: curator inference (PMID:35752016)
